ustilaginoidins biosynthetic gene cluster (FunBGCs FBGC00558)

Organism: Ustilaginoidea virens P1
Core enzymes: NR-PKS

Genes, in cluster order
- usgO (Ustvir__001027; Ustvir_:cds.g1027.t1): cytochrome b5-like protein UsgO
- UV_2084 (Ustvir__001028; Ustvir_:cds.g1028.t1): major facilitator superfamily transporter UV_2084
- UV_2085: hypothetical protein UV_2085
- uvpks1 (Ustvir__001029; Ustvir_:cds.g1029.t1): polyketide synthase UVPKS1
- usgD (Ustvir__001031; Ustvir_:cds.g1031.t1): dehydratase UsgD
- UV_2088 (Ustvir__001032; Ustvir_:cds.g1032.t1): major facilitator superfamily transporter UV_2088
- usgR (Ustvir__001033; Ustvir_:cds.g1033.t1): ene-reductase UsgR
- usgM (Ustvir__001034; Ustvir_:cds.g1034.t1): trans-acting methyltransferase UsgM
- usgL (Ustvir__001035; Ustvir_:cds.g1035.t1): laccase UsgL

References: PMID 34820104, doi:10.1039/d1sc02666f